Organism: Homo sapiens
Location: Cell membrane; Multi-pass membrane protein
General function: Involved in G-protein coupled receptor protein signaling pathway
Specific function: Receptor for prostaglandin E2 (PGE2); the EP3 receptor may be involved in inhibition of gastric acid secretion, modulation of neurotransmitter release in central and peripheral neurons, inhibition of sodium and water reabsorption in kidney tubulus and contraction in uterine smooth muscle. The activity of this receptor can couple to both the inhibition of adenylate cyclase mediated by G-I proteins, and to an elevation of intracellular calcium. The various isoforms have identical ligand binding properties but can interact with different second messenger systems
Domains: 7tm_1 (PF00001)

## Associated metabolites
Calcium; Sodium; Prostaglandin E2; Bimatoprost (PMID 14733708, 19232013, 16877408); Misoprostol (PMID 16039053, 18472336, 12097143, 9313928, 11602631); Lipopolysaccharide

## Gene Ontology
Component: cell part; integral to membrane; intrinsic to membrane; membrane part
Function: prostaglandin e receptor activity; prostaglandin receptor activity; prostanoid receptor activity; icosanoid receptor activity; g-protein coupled receptor activity; transmembrane receptor activity; receptor activity; signal transducer activity; molecular transducer activity
Process: g-protein coupled receptor protein signaling pathway; cell surface receptor linked signaling pathway; signaling pathway; signaling

## References
PMID 14702039, PMID 15489334, PMID 16710414, PMID 19054851, PMID 8307176, PMID 7883006, PMID 8117308, PMID 8135729, PMID 7981210, PMID 7476918, PMID 8075855, PMID 9073510, PMID 18023986

Protein: Prostaglandin E2 receptor EP3 subtype (gene PTGER3, UniProt P43115, HMDBP07938, locus 1p31.2); also called PGE receptor EP3 subtype, PGE2 receptor EP3 subtype, PGE2-R, Prostanoid EP3 receptor